Recent advances in postoperative pulmonary rehabilitation of patients with non-small cell lung cancer (Review)
Recent advances in postoperative pulmonary rehabilitation of patients with non-small cell lung cancer (Review). Xue-E Su, et al. Int J Oncol. 2022 Dec;61(6):156. PMC9635865, F3

Schematic diagram indicating the mechanisms of the effects of NSCLC rehabilitation approaches for patients. (A) Respiratory muscle training increases the oxygen supply and improves mitochondrial function and aerobic exercise capacity in skeletal muscle, increases the cross-sectional area of skeletal muscle fibers and decreases the proportion of glycolytic muscle fibers, particularly reducing the proportion of type Ⅱb muscle fibers. It also has therapeutic effects, such as improving the VO2 peak and increasing the ejection fraction and the output per stroke, and practice improves the ability and work efficiency of patients with NSCLC to cope with the heart and lung exercise load. (B) Interventions in ventilation modes change the PEEP, which leads to a physiologic dead space to VD/VT increase, a rise in PACO2 and then V/Q regulation, causing hypoxemia. Exercise may activate the JAK/STAT3 signaling pathway through increasing MMP levels, and also activate the cAMP-PKA signaling pathway, finally improving a patient's exercise endurance capacity. (C) Acupuncture may inhibit the PI3K/AKT signaling pathway through inhibition of airway smooth muscle cell proliferation. (D) Exercise may activate the JAK/STAT3 signaling pathway through increasing MMP levels and also activate the cAMP-PKA signaling pathway, thus improving a patient's exercise endurance capacity. NSCLC, non-small cell lung cancer; PEEP, positive end-expiratory pressure; VD/VT, tidal volume ratio; PACO2, partial pressure of carbon dioxide in arterial blood; V/Q, ventilation-perfusion ratio; VO2, volume of consumed oxygen.

Candidate Homo sapiens genes, from OCR of the figure and alias matching: TNFRSF9, PIK3CA, PIK3CB, PIK3CD, PIK3CG, PIK3R3, PIK3R4, PIK3R5, PIK3R6, PIK3R1, PIK3R2, VEGFA, VEGFB, VEGFC, VEGFD, PGF, AKT1, AKT2, AKT3, MMP1, MMP2, MMP3, MMP7, MMP8, MMP9, MMP10, MMP11, MMP12, MMP13, MMP14, MMP15, MMP16, MMP17, MMP19, MMP20, MMP21, MMP23B, MMP24, MMP25, MMP26, MMP27, MMP28, JAK1, JAK2, JAK3, TYK2, STAT3, GNAO1, GNAI1, GNAI2, GNAI3, GNAT1, GNAT2, GNAT3, GNAZ, GNAS, GNAL, GNAQ, GNA11, GNA14, GNA15, GNA12, GNA13, PRKAR1A, PRKAR1B, PRKAR2A, PRKAR2B, PRKACA, PRKACB, PRKACG
